GRB10: innate immunity interactions
Curated in InnateDB. Organism: Homo sapiens.

APP interacts with GRB10 (physical association). protein array, PMID 21832049
GRB10 physically interacts with RAF1 (physical interaction). two hybrid, PMID 10585452; coimmunoprecipitation, epithelial cell, cervical cancer cell line, PMID 10585452; pull down, PMID 9553107; two hybrid, PMID 9553107
GRB10 physically interacts with Raf1 (physical interaction). anti tag coimmunoprecipitation, kidney cell line, PMID 17535812
INSR interacts with GRB10 (physical association). anti tag coimmunoprecipitation, ovary cell line, PMID 12493740; protein three hybrid, PMID 9506989; affinity chromatography technology, PMID 9006901; affinity chromatography technology, PMID 10871840; affinity chromatography technology, PMID 8621530; affinity chromatography technology, PMID 7479769; anti bait coimmunoprecipitation, PMID 19648926; two hybrid, PMID 9506989; affinity chromatography technology, PMID 15664450
Phosphorylation of GRB10 by AKT1 (phosphorylation reaction; AKT1 as enzyme, GRB10 as enzyme target). in-gel kinase assay, PMID 15722337